# S100A1
Organism: Homo sapiens
Identifier: P23297
Protein name: Protein S100-A1

Regulation collected from pathway and interaction resources:
1. AR (Androgen receptor) regulates transcription of S100A1 [HTRIdb; PMID 20610535]
2. E2F4 (Transcription factor E2F4) regulates transcription of S100A1 [HTRIdb; PMID 17531812]
3. hsa-miR-138-5p targets the mRNA of S100A1 [miRTarBase; PMID 24244340]
4. Binding partners, no direction known: ANXA6 [HPRD, SPIKE; PMID 9883272, 16189514]; ATP2A2 [HPRD, SPIKE; PMID 12804600, 16189514]; CACYBP [HPRD, SPIKE; PMID 12042313, 16189514]; GJA1 [HPRD, SPIKE; PMID 12804600, 16189514]; MDM2 [BioGRID, HINT, Lit-BM-17; PMID 32497081, 20591429]; NIF3L1 [HPRD, SPIKE; PMID 16189514, 16713569]; PLN [HPRD, SPIKE; PMID 12804600, 16189514]; S100A1 [BioGRID, HINT, HPRD, HuRI, IntAct, Lit-BM-17; PMID 9803314, 10913138, 15171681, 16169012, 21296671, 22989881, 23351007, 28368280, 16189514, 25416956, 32296183]; S100A2 [HuRI, IntAct; PMID 25416956, 31515488, 32296183]; S100A3 [HuRI, SPIKE; PMID 15171681]; S100A4 [HINT, HPRD, HuRI, IntAct, Lit-BM-17, SPIKE; PMID 10753920, 10869553, 15608682, 9926943, 16189514, 32296183]; S100B [HINT, HPRD, HuRI, IntAct, Lit-BM-17, SPIKE; PMID 10913138, 26871637, 29997244, 9925766, 16189514, 21516116, 25416956, 32296183, 32814053]; S100P [HINT, HPRD, HuRI, IntAct, Lit-BM-17, SPIKE; PMID 15171681, 16189514, 25416956, 32296183]; TP53 [HINT, IntAct; PMID 20591429, 32497081, 31837246]

Intercellular roles and location: extracellular, intracellular, ligand, secreted